cell cycle arrest protein BUB3
KEGG ortholog K02180
Symbol: BUB3

Pathways
- Cell cycle (map04110)
- Cell cycle - yeast (map04111)
- Human T-cell leukemia virus 1 infection (map05166)

Functional classification
- KEGG Orthology (KO) > Brite Hierarchies > Protein families: genetic information processing > Spliceosome
- KEGG Orthology (KO) > Brite Hierarchies > Protein families: genetic information processing > Chromosome and associated proteins
- Spliceosome > Complex A > Other components > Complex A specific factors
- Chromosome and associated proteins > Eukaryotic type > Centromeric chromatin formation proteins > SAC (spindle assembly checkpoint) factors > Core SAC proteins

Genes in model organisms
- Homo sapiens (human): BUB3
- Mus musculus (house mouse): Bub3
- Drosophila melanogaster (fruit fly): Bub3
- Caenorhabditis elegans (nematode): bub-3
- Saccharomyces cerevisiae (budding yeast): BUB3
- Arabidopsis thaliana (thale cress): BUB3.2, AT1G69400, BUB3.1
- Rattus norvegicus (rat): Bub3
- Danio rerio (zebrafish): bub3
- Schizosaccharomyces pombe (fission yeast): bub3
- Oryza sativa japonica (Japanese rice): 4333230, 4334176, 9267070

References
- Logarinho E et al. The human spindle assembly checkpoint protein Bub3 is required for the establishment of efficient kinetochore-microtubule attachments. Mol Biol Cell 19:1798-813 (2008) doi:10.1091/mbc.E07-07-0633
- Taylor SS et al. The human homologue of Bub3 is required for kinetochore localization of Bub1 and a Mad3/Bub1-related protein kinase. J Cell Biol 142:1-11 (1998) PMID:9660858
